Ligand: cantharidin
Type: natural product, approved drug

Targets:
- protein phosphatase 1 catalytic subunit alpha [PPP1CA] (inhibitor, inhibition; pIC50 6.8; human; PMID 11814804)
- protein phosphatase 2 catalytic subunit alpha [PPP2CA] (inhibitor, inhibition; pIC50 6.7; human; PMID 20888768)